MNXR176196: O-GlcNAc transferase

Reaction: UDP (MNXM1102128) + H(+) (MNXM1) + Protein-N-acetyl-D-glucosamin-L-serine (MNXM680865) = UDP-N-acetyl-alpha-D-glucosamine (MNXM1104529) + Protein-L-serines (MNXM680861)
Mass and charge balanced.
EC numbers: 2.4.1.255 (protein O-GlcNAc transferase)

The same reaction in each source database:
- ModelSEED rxn22215 (O-GlcNAc transferase; O-linked N-acetylglucosaminyltransferase; OGTase; RXN-11889.c; UDP-N-acetyl-D-glucosamine:protein-O-beta-N-acetyl-D-glucosaminyl transferase; protein O-GlcNAc transferase; protein O-linked beta-N-acetylglucosamine transferase; uridine diphospho-N-acetylglucosamine:polypeptide beta-N-acetylglucosaminyltransferase): UDP-N-acetylglucosamine + Protein-L-serines = UDP + Protein-N-acetyl-D-glucosamin-L-serine
